A KEGG ortholog group

Name of this ortholog: small nucleolar RNA SNORD89
KEGG ortholog K27178
Symbol: SNORD89

Genes in model organisms:
- Homo sapiens (human): SNORD89
- Mus musculus (house mouse): Snord89
- Rattus norvegicus (rat): Snord89
